Pathway: 1,6-anhydro-N-acetylmuramate degradation
Organism: Azorhizobium caulinodans (strain ATCC 43989 / DSM 5975 / JCM 20966 / LMG 6465 / NBRC 14845 / NCIMB 13405 / ORS 571)

Class: Amino-sugar metabolism

Member: Anhydro-N-acetylmuramic acid kinase, gene anmK (AZC_3618), UniProt A8IFI2, EC 2.7.1.170
  1,6-anhydro-N-acetyl-beta-muramate + ATP + H2O = N-acetyl-D-muramate 6-phosphate + ADP + H(+) [RHEA:24952]
  Function: Catalyzes the specific phosphorylation of 1,6-anhydro-N-acetylmuramic acid (anhMurNAc) with the simultaneous cleavage of the 1,6-anhydro ring, generating MurNAc-6-P. Is required for the utilization of anhMurNAc either imported from the medium or derived from its own cell wall murein, and thus plays a role in cell wall recycling.
  Evidence for the pathway: by sequence model
